Reciprocal inhibition mechanism by TGFB and IFNG
Cellular and molecular basis for the regulation of inflammation by TGF-β. Akihiko Yoshimura, et al. J Biochem. 2010 Jun;147(6):781-792. PMC2912031, F4

Reciprocal inhibition mechanism by TGF-β and IFN-γ. IFN-γ receptor activates STAT1, then STAT1-target genes such as Smad7 and unidentified molecules inhibit TGF-β signaling. TGF-β and Smads also inhibits the IFN-γ/STAT1 pathway by several ways. See detail in the text.

Text mining of the figure suggests these Mus musculus genes: Tgfbr2, Tgfbr1, Ifngr1, Ifngr2, Jak1, Jak2, Socs1, Smad7, Smad2, Smad3, Stat1, Smad4, Pias1
